folate polyglutamylation II

Organism: Mus musculus
Source: MouseCyc (gene list; steps from MetaCyc)

Reaction steps:
1. a tetrahydrofolate + n-1 H2O => 5,6,7,8-tetrahydrofolate + n-1 L-glutamate (EC 3.4.19.9; RXN-3741)

Genes (3): Ggh, Folh1, Fpgs

Identifier: PWY-2161B
Pathway class: Folate Biosynthesis
Expected taxonomic range: Eukaryota
References: PMID 2341911, 2174100, 2867095, 6547136, 13906633, 2736319, 11145267, 1150668, 11501996, 405403, 8343522

Summary (from the reference record of this pathway):
General Background

Folates are required in a variety of reactions (known as one-carbon metabolism) in both bacterial and mammalian tissues, where they act as carriers of one-carbon units in various oxidation states. These one-carbon units are utilized in the biosynthesis of various cellular components, including glycine, methionine, formylmethionine, thymidylate, pantothenate and purine nucleotides.

During folate biosynthesis the enzyme EC 6.3.2.12, dihydrofolate synthase, adds an L-glutamate residue to 7,8-dihydropteroate, resulting in 7,8-dihydrofolate monoglutamate, also known as H2PteGlu1. This molecule in turn is reduced by dihydrofolate reductase to tetrahydropteroyl mono-L-glutamate (tetrahydrofolate, H4PteGlu1, or THF) (see superpathway of tetrahydrofolate biosynthesis and salvage). THF can then be converted to several other folate molecules [PMID 11501996] (see folate transformations I).

However, most folate molecules are further modified in cells by successive additions of L-glutamate residues, forming folate polyglutamates (or folylpoly-γ-glutamates) (see folate polyglutamylation). Most of the glutamate residues are added by γ-carboxy-linked polyglutamylation via an amide linkage to the γ-carboxylate group of the folate or folate derivative. Since these isopeptide bonds are different from the more common α-carboxyl-linked amide bonds, they are not hydrolyzed by most peptidases or proteases.

About This Pathway

As vertebrates are not able to synthesize folate in vivo, they are absolutely dependent on nutritional sources, making folate a vitamin. Food folates exist mainly as the polyglutamylated forms N5-methyl-tetrahydrofolate (N5-methyl-H4PteGlun) and N10-formyl-tetrahydrofolate (N10-formyl-H4PteGlun) [PMID 405403].

In animals, during the absorption of food folates, which are usually polyglutamylated, the folate derivatives are hydrolyzed to a mono-glutamate level prior to transport by the enzyme EC 3.4.19.9, γ-glutamyl hydrolase. The monoglutamylated forms are then metabolized within the enterocyte into N5-methyl-tetrahydropteroyl mono-L-glutamate. This monoglutamyl folate coenzyme is the plasma form of the vitamin [PMID 13906633, 2736319], and is transported to peripheral tissues where it is demethylated by the vitamin B12-dependent EC 2.1.1.13, methionine synthase, to monoglutamyl tetrahydrofolate (H4PteGlu1).

γ-Glutamyl hydrolases were characterized from multiple sources, and exhibit either endo- or exopeptidase activity, depending on the organism and tissue of origin [PMID 6547136]. In mammals they are often lysosomal with an acidic pH optimum [PMID 2174100]. The enzyme is often sulfhydryl and zinc dependent [PMID 2867095, 2341911], may be heavily glycosylated [PMID 1150668, 8343522], and has molecular mass between 50 and 150 kDa.
